# Levofloxacin Action Pathway (PW128535)

Organism: Haemophilus influenzae
Category: Drug Action

## Genes in the diagram
parC, parE

## Compounds and other labels in the diagram
Inhibition; Levofloxacin; Magnesium

## Summary
Levofloxacin is a fluoroquinolone antibiotic used to treat infections caused by susceptible bacteria of the upper respiratory tract, skin and skin structures, urinary tract, and prostate, as well as for post-exposure treatment of inhaled anthrax and the plague. Levofloxacin inhibits DNA gyrase (topoisomerase II) and topoisomerase IV. These proteins prevent supercoiling in bacterial DNA. The inhibition of DNA gyrase (topoisomerase II) and topoisomerase IV causes supercoiling of the bacterial DNA. This prevents DNA replication.

## References
PMID 29126136, PMID 21261881